O,O-diethyl O-3,5,6-trichloro-2-pyridyl phosphate
Xeropicta derbentina, Comparative Toxicogenomics Database, MeSH C009618

O,O-diethyl O-3,5,6-trichloro-2-pyridyl phosphate results in decreased activity of protein:
- ACHE (PMID 18775593)

Interactions in context:
- pralidoxime inhibits the reaction [O,O-diethyl O-3,5,6-trichloro-2-pyridyl phosphate results in decreased activity of ACHE protein] (PMID 18775593)
